One subsystem of Koduru2022 - Lactobacillus casei BL23 (BioModels MODEL2210190002), a genome-scale metabolic model of Lacticaseibacillus casei BL23: 3 reactions.

reaction | equation | compartment | EC | gene rule | PMID
protein synthesis_LCA belonging to biomass version 6.0 | 0.08302 L-Alanyl-tRNA(Ala) + 0.04492 L-Arginyl-tRNA(Arg) + 0.03743 L-Asparaginyl-tRNA(Asn) + 0.07767 L-Aspartyl-tRNA(Asp) + 0.306 ATP + 0.00177 L-Cysteinyl-tRNA(Cys) + 0.03544 L-Glutaminyl-tRNA(Gln) + 0.07248 L-Glutamyl-tRNA(Glu) + 0.08391 Glycyl-tRNA(Gly) + 2 GTP + 2.306 H2O + 0.02262 L-Histidyl-tRNA(His) + 0.06767 L-Isoleucyl-tRNA(Ile) + 0.08005 L-Leucyl-tRNA(Leu) + 0.06348 L-Lysine-tRNA (Lys) + 0.02793 L-Methionyl-tRNA (Met) + 0.03372 L-Phenylalanyl-tRNA(Phe) + 0.04396 L-Prolyl-tRNA(Pro) + 0.04097 L-Seryl-tRNA(Ser) + 0.06247 L-Threonyl-tRNA(Thr) + 0.00462 L-Tryptophanyl-tRNA(Trp) + 0.03209 L-Tyrosyl-tRNA(Tyr) + 0.08378 L-Valyl-tRNA(Val) → PROT_LCA + 0.306 ADP + 2 GDP + 2.306 H+ + 2.306 Phosphate + 0.08302 tRNA(Ala) + 0.04492 tRNA(Arg) + 0.03743 tRNA(Asn) + 0.07767 tRNA(Asp) + 0.00177 tRNA(Cys) + 0.10792 tRNA (Glu) + 0.08391 tRNA(Gly) + 0.02262 tRNA(His) + 0.06767 tRNA(Ile) + 0.08005 tRNA(Leu) + 0.06348 tRNA(Lys) + 0.02793 tRNA(Met) + 0.03372 tRNA(Phe) + 0.04396 tRNA(Pro) + 0.04097 tRNA(Ser) + 0.06247 tRNA(Thr) + 0.00462 tRNA(Trp) + 0.03209 tRNA(Tyr) + 0.08378 tRNA(Val) | cytoplasm | - | - | -
DNA synthesis,  LPL specific | 1.37 ATP + 0.2685 dATP + 0.2315 dCTP + 0.2315 dGTP + 0.2685 dTTP + 1.37 H2O → DNA_LCA + 1.37 ADP + 1.37 H+ + 1.37 Phosphate + Diphosphate | cytoplasm | - | - | -
RNA synthesis, L.plantarum specific | 0.66 ATP + 0.2 CTP + 0.32 GTP + 0.4 H2O + 0.22 UTP → RNA_LCA + 0.4 ADP + 0.4 H+ + 0.4 Phosphate + Diphosphate | cytoplasm | - | - | -

Subsystem: Biomass synthesis